Adenylosuccinate synthetase isozyme 1 (gene ADSSL1, UniProt A5PJR4, BMDBP00495)

Organism: Bos taurus
Type: enzyme
EC: 6.3.4.4
General function: Nucleotide transport and metabolism
Specific function: Component of the purine nucleotide cycle (PNC), which interconverts IMP and AMP to regulate the nucleotide levels in various tissues, and which contributes to glycolysis and ammoniagenesis. Catalyzes the first committed step in the biosynthesis of AMP from IMP.

Reactions:
Guanosine triphosphate + Inosinic acid + L-Aspartic acid <=> Guanosine diphosphate + Hydrogen phosphate + Adenylsuccinic acid

Associated metabolites:
L-Aspartic acid; Adenylsuccinic acid; Magnesium

Pathways:
AMP biosynthesis via de novo pathway; AMP from IMP: step 1/2; Aspartate Metabolism (SMP0087165); Purine Metabolism (SMP0087239)